Pathway: dTTP biosynthesis
Organism: Vaccinia virus (strain Copenhagen) (VACV)

Class: Pyrimidine metabolism

Member: Thymidylate kinase, gene OPG178, UniProt P68693, EC 2.7.4.9
  dTMP + ATP = dTDP + ADP [RHEA:13517]
  Function: Poxvirus TMP kinase is able to phosphorylate dTMP, dUMP and also dGMP from any purine and pyrimidine nucleoside triphosphate. The large substrate specificity is explained by the presence of a canal connecting the edge of the dimer interface to the TMP base binding pocket, canal not found in the human homolog.
  Evidence for the pathway: by similarity
